Regulon: SdaR regulon
Species: Pseudomonas putida KT2440
Database: RegPrecise 3
Biological process: Glycerate utilization
Effector: D-glycerate
Regulator family: SdaR
Regulator locus tag: PP3177
Regulog: SdaR - Pseudomonadaceae
Regulator type: Transcription factor
Regulation mode: activator
Size: 3 genes in 2 operons
Method: comparative genomics reconstruction; positions are relative to the first gene's start codon

Regulated operons:
Operon sdaR-garK
  Site: CTTTGTGCTTTTGCACAGCG at -4 (score 6)
  sdaR (PP3177): Glycerate utilization transcriptional regulator SdaR, SdaR family
  garK (PP3178): Glycerate kinase (EC 2.7.1.31)
Operon grtT
  Site: CGCTGTGCAAAAGCACAAAG at -107 (score 6)
  grtT (PP3176): Predicted D-glycerate transporter, MFS family
